Loxl1 (MGI:MGI:106096)
Organism: Mus musculus
Type: Gene Ontology causal activity model

Annotated activities:
- Loxl1 has oxidoreductase activity, acting on the CH-NH2 group of donors, oxygen as acceptor [direct assay: PMID 15482472]
- Loxl1 has protein binding; input Eln [physical interaction: PMID 16251195]
Other statements:
- Loxl1 (located in extracellular matrix) [sequence orthology: GO_REF:0000008]